Organism: Burkholderia orbicola (strain MC0-3)

Sub-pathway: beta-alanine from L-aspartate
Step 1 of 1: Aspartate 1-decarboxylase, gene panD (Bcenmc03_2448), UniProt B1JWS9, EC 4.1.1.11
  L-aspartate + H(+) = beta-alanine + CO2 [RHEA:19497]
  Cofactors: pyruvate
  Location: Cytoplasm
  Function: Catalyzes the pyruvoyl-dependent decarboxylation of aspartate to produce beta-alanine.
  Evidence for the pathway: by sequence model

Sub-pathway: (R)-pantothenate from (R)-pantoate and beta-alanine
Step 1 of 1: Pantothenate synthetase, gene panC (Bcenmc03_2447), UniProt B1JWS8, EC 6.3.2.1
  (R)-pantoate + beta-alanine + ATP = (R)-pantothenate + AMP + diphosphate + H(+) [RHEA:10912]
  Location: Cytoplasm
  Evidence for the pathway: by sequence model

Pathway: (R)-pantothenate biosynthesis (cofactor biosynthesis) in Burkholderia orbicola (strain MC0-3).
